The Membrane Protein MLC1 (MLC1) Family (TC 9.B.129)
====================================================

Transporter Classification Database family. Class 9: Incompletely Characterized Transport Systems; subclass 9.B: Putative transport proteins. 4 transport systems.

9.B.129.1.1  Megalencephalic leukoencephalopathy with subcortical cysts 1 homologue, MLC1. May interact with several ion and water channels and cause channelopathies (Brignone et al. 2015). The disease is a progressive cerebral white matter disease in children caused by mutations in the MLC1 gene. This disease is histopathologically characterized by myelin splitting and intramyelinic vacuole formation. MLC1 is mainly expressed in the brain and leukocytes. MLC1 contains an even number (probably 8) TMSs and is expressed in distal astroglial processes in perivascular, subependymal, and subpial regions, possibly suggesting a role in transport across the blood-brain and brain-cerebrospinal fluid barriers. Astrocytes are of fundamental importance in maintaining the structural and functional integrity of neural tissue (Boor et al. 2005). GlialCAM/MLC1 may form a functional unit (Pérez-Rius et al. 2019). Disturbed astrocyte regulation of ion and water homeostasis in MLC causes hyperexcitability of neuronal networks and seizures, suggesting a role for astrocytes in volume regulation in epilepsy (Dubey et al. 2018). Depolarization causes the formation of a ternary complex between GlialCAM, MLC1 and ClC-2 in astrocytes (Sirisi et al. 2017). MLC1 depends on the fluid mosaic membrane which has been reviewed (Nicolson and Ferreira de Mattos 2022).
  Example: MLC1 of Homo sapiens (Q15049) [Animals]
  Protein: MLC1 (q15049) - Homo sapiens
  PMIDs: 11326298, 7584026, 12168954, 15461802, 14702039, 10591208, 15489334, 12665801, 22328087, 11254442, 11935341, 12189496, 16652334

9.B.129.1.2  MLC1 homolog of 414 aas and 6 or 7 TMSs.
  Example: MLC1 homolog of Liparis tanakae
  Protein: TNN68009.1 - Membrane protein MLC1 - Liparis tanakae - 6 TMS

9.B.129.1.3  Uncharacterized protein of 310 aas and 5 or 6 TMSs in a 1 or 2 + 4 TMS arrangement.
  Example: UP of Cyprinus carpio
  Protein: KTG05210.1 - hypothetical protein cypCar_00004270 - Cyprinus carpio - 5 TMS

9.B.129.1.4  Uncharaacterized protein of 307 aas and 6 TMSs.
  Example: UP of Takifugu flavidus
  Protein: TWW75658.1 - Membrane protein MLC1 - Takifugu flavidus - 6 TMS